# GART homodimer

Organism: Homo sapiens
Source: CORUM
Cell line: in vitro
Purification: x ray scattering
Reference: PMID 20631005

GART is composed of three enzyme units: glycinamide ribonucleotide synthetase (GARS, PurD), aminoimidazole ribonucleotide synthetase (AIRS, PurM) and glycinamide ribonucleotide transformylase (GARTfase, PurN). GART thus catalyzes steps 2, 3 and 5 of the de novo purine synthesis pathway.

Subunits (1):
- GART (phosphoribosylglycinamide formyltransferase, phosphoribosylglycinamide synthetase, phosphoribosylaminoimidazole synthetase): Trifunctional purine biosynthetic protein adenosine-3; 2 copies

Synonyms: Trifunctional purine biosynthetic protein adenosine-3 complex
Functions: purine nucleotide biosynthetic process
Drugs: Using enzyme activity experiments with recombinant enzyme experiments, it was shown that pemetrexed (LY231514) inhibits the activity of the GART homodimer (PMID: 9762351).
